Organism: Homo sapiens
Source: CORUM
Cell line: blood cell
Purification: coimmunoprecipitation
Reference: PMID 10429193

Subunits (3):
- ITGB3 (integrin subunit beta 3): Integrin beta-3
- CD9 (CD9 molecule): CD9 antigen
- ITGA2B (integrin subunit alpha 2b): Integrin alpha-IIb

Complex: ITGA2B-ITGB3-CD9 complex
CD9 is part of a protein complex that co-precipitates with aIIb3 under native conditions and provides evidence of CD9 and aIIbb3 associating in resting, inactive platelets (PMID:9355765).
Synonyms: integrin complex
Functions: plasma membrane; cell adhesion; integrin-mediated signaling pathway
